Reaction: Na(+) [side 1] + phosphate [side 1] = Na(+) [side 2] + phosphate [side 2]
Mass and charge balanced. Transport between compartments.

The same reaction in each source database:
- BiGG: Sodium [cytosol] + Phosphate [cytosol] = Sodium [chloroplast] + Phosphate [chloroplast]
- BiGG: Phosphate [mitochondrion] + Sodium [mitochondrion] = Sodium [cytosol] + Phosphate [cytosol]
- BiGG: Sodium [cytosol] + Phosphate [cytosol] = Sodium [extracellular] + Phosphate [extracellular]
- BiGG: Phosphate [endoplasmic reticulum] + Sodium [endoplasmic reticulum] = Sodium [cytosol] + Phosphate [cytosol]
- MetaCyc: phosphate [outside] + Na+ [outside] => phosphate [inside] + Na+ [inside]
- ModelSEED: Phosphate [outside] + Na+ [outside] = Phosphate [inside] + Na+ [inside]
- ModelSEED: Phosphate [inside] + Na+ [inside] = Phosphate [outside] + Na+ [outside]
- VMH: Sodium [extracellular] + hydrogenphosphate [extracellular] => hydrogenphosphate [cytosol] + Sodium [cytosol]
- VMH: hydrogenphosphate [cytosol] + Sodium [cytosol] => hydrogenphosphate [endoplasmic reticulum] + Sodium [endoplasmic reticulum]

Names: Pi:Na+ symporter, chloroplast; Pi:Na+ symporter, mitochondrial; Major Facilitator(MFS); Utilized transport; sodium:phosphate symport; phosphate Na+ symporter; Pi:Na+ symporter; R_PINA1th; R_PINA1tm
EC numbers: 2.A.1.14.6
Source identifiers: BiGG PINA1th, BiGG PINA1tm, BiGG r2136, BiGG r2506, MetaCyc TRANS-RXN66-1159, ModelSEED rxn05210, ModelSEED rxn34397, ModelSEED rxn34522, VMH r2136, VMH r2506
MetaNetX MNXR102849
